Organism: Escherichia coli O6:H1 (strain CFT073 / ATCC 700928 / UPEC)

Member: Lipoprotein signal peptidase, gene lspA (c0031), UniProt Q8FLB6, EC 3.4.23.36
  Release of signal peptides from bacterial membrane prolipoproteins. Hydrolyzes -Xaa-Yaa-Zaa-|-(S,diacylglyceryl)Cys-, in which Xaa is hydrophobic (preferably Leu), and Yaa (Ala or Ser) and Zaa (Gly or Ala) have small, neutral side chains.
  Location: Cell inner membrane; Multi-pass membrane protein
  Evidence for the pathway: by sequence model

Pathway: lipoprotein biosynthesis (signal peptide cleavage) (protein modification) in Escherichia coli O6:H1 (strain CFT073 / ATCC 700928 / UPEC).
